Escape of Mtb from the phagocyte

Organism: Homo sapiens
Source: Reactome R-HSA-9637679; GO: biological process involved in interaction with host (GO:0051701)

The roughly constant numbers of Mycobacterium tuberculosis (Mtb) during the chronic phase of infection are due to a balance between rapid replication and death (McDaniel et al. 2016). The relatively safe environment for Mtb in the phagocyte's phagosome is overcome when about 20-25 bacterial cells accumulate (Repasy et al. 2013). First, the phagosomal membrane is destroyed. Then, by injuring mitochondria and depleting NAD+, cell necrosis is started, resulting in Mtb escape (Lee et al. 2011).
Evidence (PubMed): 23436998, 27379030, 21483832

Part of: Infection with Mycobacterium tuberculosis
Child pathways:
- Phagocyte cell death caused by cytosolic Mtb

Members (sub-pathways included) (0): 
Mycobacterium tuberculosis H37Rv genes: cpnT